Glycolate permease glcA (glcA, b2975, UniProt Q46839)

Organism: Escherichia coli K-12 MG1655
Location: Cell inner membrane; Multi-pass membrane protein
General function: Involved in lactate transmembrane transporter activity
Specific function: Transports glycolate across the membrane. Can also transport L-lactate and D-lactate. Seems to be driven by a proton motive force

Metabolites:
D-Lactic acid; Glycolic acid; Hydrogen ion; L-Lactic acid

Gene Ontology:
Function: carboxylic acid transmembrane transporter activity; lactate transmembrane transporter activity; monocarboxylic acid transmembrane transporter activity; organic acid transmembrane transporter activity; substrate-specific transmembrane transporter activity; transmembrane transporter activity; transporter activity
Process: anion transport; establishment of localization; ion transport; lactate transport; organic anion transport; transport

References:
PMID 9278503, PMID 15919996, PMID 16738553, PMID 11785976, PMID 11283302